Enzyme: alcohol O-acetyltransferase
EC 2.3.1.84
Class: Transferases > Acyltransferases > Transferring groups other than aminoacyl groups
Systematic name: acetyl-CoA:alcohol O-acetyltransferase
Also called: alcohol acetyltransferase

Reaction
* acetyl-CoA + an alcohol = CoA + an acetyl ester

Reactions in KEGG
* Acetyl-CoA + Alcohol <=> CoA + Acetic ester (R00627)

Substrates
* acetyl-CoA; alcohol

Products
* CoA; acetyl ester

Comment
* Acts on a range of short-chain aliphatic alcohols, including methanol and ethanol

Orthologs
* alcohol O-acetyltransferase (ATF, K00664): budding yeast ATF2, ATF1

History
* EC 2.3.1.84 created 1984

References
* Yoshioka K and Hashimoto N. Ester formation by alcohol acetyltransferase from brewers' yeast. Agric Biol Chem 45:2183-2190 (1981)
